Reaction: gamma-L-glutamyl-L-cysteine:beta-alanine ligase (ADP-forming)
KEGG reaction R02741

## Equation
ATP + gamma-L-Glutamyl-L-cysteine + beta-Alanine <=> ADP + Orthophosphate + gamma-L-Glutamyl-L-cysteinyl-beta-alanine

## Compounds
  ATP (C00002, C10H16N5O13P3)
  ADP (C00008, C10H15N5O10P2)
  Orthophosphate (C00009, H3PO4)
  beta-Alanine (C00099, C3H7NO2)
  gamma-L-Glutamyl-L-cysteine (C00669, C8H14N2O5S)
  gamma-L-Glutamyl-L-cysteinyl-beta-alanine (C04544, C11H19N3O6S)

## Substrate-product pairs
  ATP / ADP (RC00002)
  beta-Alanine / gamma-L-Glutamyl-L-cysteinyl-beta-alanine (RC00096)
  gamma-L-Glutamyl-L-cysteine / gamma-L-Glutamyl-L-cysteinyl-beta-alanine (RC00141)

## Enzymes
  homoglutathione synthase (EC 6.3.2.23)

## Cross-references
  RHEA: 17996
